Curated chemical-gene interactions, Comparative Toxicogenomics Database (part 3 of 3)
Organism: Mus musculus

- asperuloside inhibits the reaction [the compound results in decreased hematopoietic stem cell proliferation], in Hematopoietic Stem Cells (PMID 38348709)
- asperuloside inhibits the reaction [dorsomorphin promotes the reaction [the compound results in decreased hematopoietic stem cell proliferation]], in Hematopoietic Stem Cells (PMID 38348709)
- CSF2 protein inhibits the reaction [the compound results in decreased hematopoietic stem cell proliferation], in Hematopoietic Stem Cells (PMID 38348709)
- the compound results in decreased hematopoietic stem cell proliferation, in Hematopoietic Stem Cells (PMID 38348709)
- dorsomorphin inhibits the reaction [asperuloside inhibits the reaction [the compound results in decreased hematopoietic stem cell proliferation]], in Hematopoietic Stem Cells (PMID 38348709)
- dorsomorphin promotes the reaction [the compound results in decreased hematopoietic stem cell proliferation], in Hematopoietic Stem Cells (PMID 38348709)
- the compound affects hemoglobin metabolic process, in Blood (PMID 32129080)
- the compound affects iron ion homeostasis, in Serum (PMID 32129080)
- the compound affects iron ion homeostasis, in Liver (PMID 32129080)
- the compound affects iron ion homeostasis, in Spleen (PMID 32129080)
- [the compound affects iron ion homeostasis] which affects the abundance of Iron, in Serum (PMID 32129080)
- [the compound affects iron ion homeostasis] which affects the abundance of Iron, in Liver (PMID 32129080)
- [the compound affects iron ion homeostasis] which affects the abundance of Iron, in Spleen (PMID 32129080)
- the compound affects lactate metabolic process, in Serum (PMID 23542512)
- the compound affects L-alanine catabolic process, by transamination, in Serum (PMID 23542512)
- the compound results in increased L-aspartate:2-oxoglutarate aminotransferase activity, in Serum (PMID 29753871, 30506662)
- the compound results in increased L-aspartate:2-oxoglutarate aminotransferase activity, in Liver (PMID 29753871)
- Fungal Polysaccharides inhibits the reaction [the compound results in decreased L-aspartate:2-oxoglutarate aminotransferase activity], in Liver (PMID 29753871)
- Fungal Polysaccharides inhibits the reaction [the compound results in increased L-aspartate:2-oxoglutarate aminotransferase activity], in Serum (PMID 29753871)
- Fungal Polysaccharides inhibits the reaction [the compound results in increased L-aspartate:2-oxoglutarate aminotransferase activity], in Liver (PMID 29753871)
- ganoderic acid A inhibits the reaction [the compound results in increased L-aspartate:2-oxoglutarate aminotransferase activity], in Serum (PMID 30506662)
- the compound results in increased leukocyte migration involved in inflammatory response, in Liver (PMID 30506662)
- the compound results in increased leukocyte migration involved in inflammatory response, in Urinary Bladder (PMID 37690746)
- Dexrazoxane inhibits the reaction [the compound results in increased leukocyte migration involved in inflammatory response], in Urinary Bladder (PMID 37690746)
- ganoderic acid A inhibits the reaction [the compound results in increased leukocyte migration involved in inflammatory response], in Liver (PMID 30506662)
- the compound affects lipid catabolic process, in Thymus Gland (PMID 29168405)
- the compound affects lipid catabolic process, in Spleen (PMID 29168405)
- [the compound affects lipid catabolic process] which results in increased abundance of Malondialdehyde, in Thymus Gland (PMID 29168405)
- [the compound affects lipid catabolic process] which results in increased abundance of Malondialdehyde, in Spleen (PMID 29168405)
- [the compound co-treated with Dexamethasone] inhibits the reaction [Paraquat results in increased lipid catabolic process], in Urine, Plasma (PMID 36031164)
- [the compound co-treated with Dexamethasone] inhibits the reaction [Paraquat results in increased lipid catabolic process], in Lung (PMID 36031164)
- the compound inhibits the reaction [Paraquat results in increased lipid catabolic process], in Kidney (PMID 36031164)
- the compound results in increased lipid catabolic process, in Liver (PMID 29753871)
- Fungal Polysaccharides inhibits the reaction [the compound results in increased lipid catabolic process], in Liver (PMID 29753871)
- Curcumin inhibits the reaction [the compound results in increased lipid oxidation], in Testis (PMID 34715073)
- Curcumin inhibits the reaction [[the compound results in increased lipid oxidation] which results in increased abundance of Malondialdehyde], in Testis (PMID 34715073)
- the compound results in increased lipid oxidation, in Liver (PMID 23542512)
- the compound results in increased lipid oxidation, in Testis (PMID 34715073)
- the compound results in increased lipid oxidation, in Ovary (PMID 39952379)
- the compound results in increased lipid oxidation, in Urinary Bladder (PMID 37690746)
- the compound results in increased lipid oxidation, in Heart (PMID 38278497)
- [the compound results in increased lipid oxidation] which results in increased abundance of Acrolein, in Urinary Bladder (PMID 37690746)
- [the compound results in increased lipid oxidation] which results in increased abundance of Malondialdehyde, in Testis (PMID 34715073)
- [the compound results in increased lipid oxidation] which results in increased abundance of Malondialdehyde, in Ovary (PMID 39952379)
- [the compound results in increased lipid oxidation] which results in increased abundance of Malondialdehyde, in Urinary Bladder (PMID 37690746)
- [the compound results in increased lipid oxidation] which results in increased abundance of Malondialdehyde, in Heart (PMID 38278497)
- Dexrazoxane inhibits the reaction [[the compound results in increased lipid oxidation] which results in increased abundance of Acrolein], in Urinary Bladder (PMID 37690746)
- Dexrazoxane inhibits the reaction [[the compound results in increased lipid oxidation] which results in increased abundance of Malondialdehyde], in Urinary Bladder (PMID 37690746)
- Fenofibrate inhibits the reaction [[the compound results in increased lipid oxidation] which results in increased abundance of Malondialdehyde], in Heart (PMID 38278497)
- levocabastine inhibits the reaction [[the compound results in increased lipid oxidation] which results in increased abundance of Malondialdehyde], in Heart (PMID 38278497)
- TRPM2 protein affects the reaction [[the compound results in increased lipid oxidation] which results in increased abundance of Malondialdehyde], in Ovary (PMID 39952379)
- [the compound co-treated with Methotrexate co-treated with Fluorouracil] results in decreased long-term memory (PMID 31651976)
- the compound affects lymphocyte homeostasis, in Blood (PMID 29168405)
- the compound results in decreased lymphocyte mediated immunity, in Lymphocytes (PMID 37853057)
- ganoderic acid C2 inhibits the reaction [the compound results in decreased lymphocyte mediated immunity], in Lymphocytes (PMID 37853057)
- [the compound affects ovarian follicle development] which results in decreased meiotic metaphase II, in Oviducts, Oocytes (PMID 35429547)
- the compound results in decreased meiotic metaphase II, in Oviducts, Oocytes (PMID 35429547)
- the compound results in increased membrane lipid catabolic process, in Tumor Cells, Cultured (PMID 14641813)
- [Plant Extracts co-treated with the compound] results in increased membrane lipid catabolic process, in Tumor Cells, Cultured (PMID 14641813)
- the compound results in increased micronucleus organization, in Reticulocytes (PMID 30944280)
- the compound results in increased micronucleus organization, in Blood (PMID 31479713)
- the compound results in increased micronucleus organization, in Connective Tissue Cells, Cell Line, Tumor (PMID 32846153)
- the compound analog affects mitotic cell cycle, in Blastocyst (PMID 3657842)
- the compound analog affects mitotic cell cycle, in Morula (PMID 3657842)
- the compound inhibits the reaction [Paraquat results in increased monocyte extravasation], in Kidney (PMID 36031164)
- the compound results in increased necrotic cell death, in Liver, Hepatocytes (PMID 30506662)
- the compound results in increased necrotic cell death, in Connective Tissue Cells, Cell Line, Tumor (PMID 32846153)
- ganoderic acid A inhibits the reaction [the compound results in increased necrotic cell death], in Liver, Hepatocytes (PMID 30506662)
- retinol palmitate inhibits the reaction [the compound results in increased necrotic cell death], in Connective Tissue Cells, Cell Line, Tumor (PMID 32846153)
- the compound affects negative regulation of catalase activity, in Liver (PMID 23542512)
- the compound results in increased negative regulation of dendritic spine morphogenesis, in Dentate Gyrus (PMID 29228376)
- [Doxorubicin co-treated with the compound] results in increased negative regulation of dendritic spine morphogenesis, in Dentate Gyrus (PMID 29228376)
- Flavonoids inhibits the reaction [the compound results in increased negative regulation of estradiol secretion], in Blood, Serum (PMID 39239657)
- the compound results in increased negative regulation of flagellated sperm motility, in Spermatids (PMID 34715073)
- the compound results in increased negative regulation of follicle-stimulating hormone secretion, in Blood, Serum (PMID 39239657)
- Flavonoids inhibits the reaction [the compound results in increased negative regulation of follicle-stimulating hormone secretion], in Blood, Serum (PMID 39239657)
- the compound results in increased negative regulation of organ growth, in Testis (PMID 34715073)
- the compound results in increased negative regulation of ovarian follicle development, in Ovary, Ovarian Follicle (PMID 38825044)
- Donepezil inhibits the reaction [the compound results in increased negative regulation of ovarian follicle development], in Ovary, Ovarian Follicle (PMID 38825044)
- the compound affects negative regulation of superoxide dismutase activity, in Liver (PMID 23542512)
- the compound results in increased negative regulation of testosterone secretion, in Blood, Serum (PMID 39239657)
- Flavonoids inhibits the reaction [the compound results in increased negative regulation of testosterone secretion], in Blood, Serum (PMID 39239657)
- the compound results in decreased neutrophil mediated immunity, in Neutrophils (PMID 37853057)
- ganoderic acid C2 inhibits the reaction [the compound results in decreased neutrophil mediated immunity], in Neutrophils (PMID 37853057)
- the compound affects nitric oxide metabolic process, in Heart (PMID 38278497)
- [the compound affects nitric oxide metabolic process] which results in increased abundance of Nitrites, in Heart (PMID 38278497)
- Fenofibrate inhibits the reaction [[the compound affects nitric oxide metabolic process] which results in increased abundance of Nitrites], in Heart (PMID 38278497)
- levocabastine inhibits the reaction [[the compound affects nitric oxide metabolic process] which results in increased abundance of Nitrites], in Heart (PMID 38278497)
- coenzyme Q10 inhibits the reaction [the compound results in increased ovarian follicle atresia], in Ovary (PMID 31557371)
- the compound results in increased ovarian follicle atresia, in Ovary (PMID 31557371)
- the compound results in increased ovarian follicle atresia, in Ovary, Ovarian Follicle (PMID 38825044)
- the compound results in increased ovarian follicle atresia, in Ovarian Follicle (PMID 39952379)
- Donepezil inhibits the reaction [the compound results in increased ovarian follicle atresia], in Ovary, Ovarian Follicle (PMID 38825044)
- TRPM2 protein affects the reaction [the compound results in increased ovarian follicle atresia], in Ovarian Follicle (PMID 39952379)
- coenzyme Q10 inhibits the reaction [the compound results in decreased ovarian follicle development], in Ovary (PMID 31557371)
- the compound affects ovarian follicle development, in Ovarian Follicle (PMID 35429547)
- the compound results in decreased ovarian follicle development, in Ovary (PMID 31557371)
- the compound results in decreased ovarian follicle development, in Ovarian Follicle (PMID 39952379)
- TRPM2 protein affects the reaction [the compound results in decreased ovarian follicle development], in Ovarian Follicle (PMID 39952379)
- cardanol inhibits the reaction [the compound results in increased positive regulation of apoptotic DNA fragmentation], in Liver (PMID 27303909)
- cardanol inhibits the reaction [the compound results in increased positive regulation of apoptotic DNA fragmentation], in Kidney (PMID 27303909)
- cardanol inhibits the reaction [the compound results in increased positive regulation of apoptotic DNA fragmentation], in Spleen (PMID 27303909)
- Curcumin inhibits the reaction [the compound results in increased positive regulation of apoptotic DNA fragmentation], in Testis, Germ Cells (PMID 34715073)
- the compound results in increased positive regulation of apoptotic DNA fragmentation, in Liver (PMID 27303909)
- the compound results in increased positive regulation of apoptotic DNA fragmentation, in Kidney (PMID 27303909)
- the compound results in increased positive regulation of apoptotic DNA fragmentation, in Spleen (PMID 27303909)
- the compound results in increased positive regulation of apoptotic DNA fragmentation, in Testis, Germ Cells (PMID 34715073)
- the compound metabolite results in increased positive regulation of cell death, in NIH 3T3 Cells (PMID 27836570)
- the compound results in increased positive regulation of cell death, in Bone Marrow Cells (PMID 27633142)
- the compound results in increased positive regulation of cell death, in Leukocytes, Mononuclear (PMID 27633142)
- the compound results in increased positive regulation of cell death, in Granulocytes (PMID 27633142)
- NFE2L2 gene mutant form promotes the reaction [the compound results in increased positive regulation of cell death], in Bone Marrow Cells (PMID 27633142)
- NFE2L2 gene mutant form promotes the reaction [the compound results in increased positive regulation of cell death], in Leukocytes, Mononuclear (PMID 27633142)
- NFE2L2 gene mutant form promotes the reaction [the compound results in increased positive regulation of cell death], in Granulocytes (PMID 27633142)
- [the compound co-treated with Methotrexate co-treated with Fluorouracil] results in increased positive regulation of dendritic spine morphogenesis, in CA1 Region, Hippocampal, Dendritic Spines (PMID 31651976)
- [the compound co-treated with Methotrexate co-treated with Fluorouracil] results in increased positive regulation of dendritic spine morphogenesis, in CA3 Region, Hippocampal, Dendritic Spines (PMID 31651976)
- the compound results in increased positive regulation of estradiol secretion, in Blood, Serum (PMID 39239657)
- the compound results in decreased positive regulation of leukocyte proliferation, in Blood (PMID 27737899)
- CSF3 protein affects the reaction [the compound results in decreased positive regulation of neutrophil mediated killing of bacterium], in Blood (PMID 27737899)
- CSF3 protein inhibits the reaction [tamibarotene inhibits the reaction [the compound results in decreased positive regulation of neutrophil mediated killing of bacterium]], in Blood (PMID 27737899)
- CSF3 protein inhibits the reaction [tamibarotene inhibits the reaction [the compound results in decreased positive regulation of neutrophil mediated killing of bacterium]], in Spleen (PMID 27737899)
- CSF3 protein promotes the reaction [tamibarotene inhibits the reaction [the compound results in decreased positive regulation of neutrophil mediated killing of bacterium]], in Blood (PMID 27737899)
- the compound results in decreased positive regulation of neutrophil mediated killing of bacterium, in Blood, Neutrophils (PMID 27737899)
- the compound results in decreased positive regulation of neutrophil mediated killing of bacterium, in Spleen, Neutrophils (PMID 27737899)
- the compound results in decreased positive regulation of neutrophil mediated killing of bacterium, in Heart, Neutrophils (PMID 27737899)
- [tamibarotene co-treated with CSF3 protein] inhibits the reaction [the compound results in decreased positive regulation of neutrophil mediated killing of bacterium], in Heart (PMID 27737899)
- tamibarotene inhibits the reaction [the compound results in decreased positive regulation of neutrophil mediated killing of bacterium], in Blood (PMID 27737899)
- tamibarotene inhibits the reaction [the compound results in decreased positive regulation of neutrophil mediated killing of bacterium], in Spleen (PMID 27737899)
- tamibarotene promotes the reaction [CSF3 protein inhibits the reaction [the compound results in decreased positive regulation of neutrophil mediated killing of bacterium]], in Blood (PMID 27737899)
- the compound results in increased positive regulation of NIK/NF-kappaB signaling, in Urinary Bladder (PMID 22099998)
- the compound results in increased positive regulation of nitric oxide biosynthetic process, in Ovary (PMID 38825044)
- Donepezil inhibits the reaction [the compound results in increased positive regulation of nitric oxide biosynthetic process], in Ovary (PMID 38825044)
- the compound affects positive regulation of reactive oxygen species metabolic process, in Liver (PMID 23542512)
- [the compound results in increased positive regulation of vascular permeability] which results in increased transport of Evans Blue, in Urinary Bladder (PMID 39378958)
- Curcumin inhibits the reaction [the compound results in decreased post-embryonic genitalia morphogenesis], in Seminiferous Tubules (PMID 34715073)
- the compound results in decreased post-embryonic genitalia morphogenesis, in Seminiferous Tubules (PMID 34715073)
- Curcumin inhibits the reaction [the compound results in increased protein oxidation], in Testis (PMID 34715073)
- the compound results in increased protein oxidation, in Testis (PMID 34715073)
- the compound results in increased protein oxidation, in Thymus Gland (PMID 29168405)
- the compound results in increased protein oxidation, in Spleen (PMID 29168405)
- coenzyme Q10 inhibits the reaction [the compound results in increased reactive oxygen species biosynthetic process], in Oocytes, Intracellular Space (PMID 31557371)
- the compound results in increased reactive oxygen species biosynthetic process, in Oocytes, Intracellular Space (PMID 31557371)
- Carnitine inhibits the reaction [[the compound affects reactive oxygen species metabolic process] which results in increased abundance of Reactive Oxygen Species], in Oocytes, Intracellular Space (PMID 37863343)
- the compound affects reactive oxygen species metabolic process, in Oocytes, Intracellular Space (PMID 37863343)
- [the compound affects reactive oxygen species metabolic process] which results in increased abundance of Reactive Oxygen Species, in Oocytes, Intracellular Space (PMID 37863343)
- the compound results in increased reactive oxygen species metabolic process, in Ovary (PMID 39952379)
- [the compound results in increased reactive oxygen species metabolic process] which results in increased abundance of Reactive Oxygen Species, in Ovary (PMID 39952379)
- the compound affects regulation of alkaline phosphatase activity, in Serum (PMID 23542512)
- the compound results in decreased regulation of antral ovarian follicle growth, in Ovary, Ovarian Follicle (PMID 38825044)
- Donepezil inhibits the reaction [the compound results in decreased regulation of antral ovarian follicle growth], in Ovary, Ovarian Follicle (PMID 38825044)
- the compound affects regulation of vascular permeability, in Urinary Bladder (PMID 39378958)
- [the compound affects regulation of vascular permeability] which results in increased transport of Evans Blue, in Urinary Bladder (PMID 39378958)
- fosaprepitant inhibits the reaction [the compound affects regulation of vascular permeability], in Urinary Bladder (PMID 39378958)
- fosaprepitant inhibits the reaction [[the compound affects regulation of vascular permeability] which results in increased transport of Evans Blue], in Urinary Bladder (PMID 39378958)
- the compound results in increased replication-born double-strand break repair via sister chromatid exchange, in Bone Marrow (PMID 22342611)
- the compound results in increased response to endoplasmic reticulum stress, in Testis (PMID 36063855)
- geniposide inhibits the reaction [the compound results in increased response to endoplasmic reticulum stress], in Testis (PMID 36063855)
- astaxanthine inhibits the reaction [the compound results in increased response to oxidative stress], in Liver (PMID 19539803)
- the compound results in increased response to oxidative stress, in Liver (PMID 19539803, 23542512)
- Plant Extracts inhibits the reaction [the compound results in increased response to oxidative stress], in Liver (PMID 23542512)
- the compound promotes the reaction [3,3',4',5-tetrachlorosalicylanilide results in increased response to UV-A], in Skin (PMID 2018979)
- 3-cyanoalanine inhibits the reaction [CACNA1H protein affects the reaction [Zinc deficiency promotes the reaction [the compound results in increased sensory perception of pain]]], in Urinary Bladder (PMID 29129814)
- CACNA1H protein affects the reaction [Zinc deficiency promotes the reaction [the compound results in increased sensory perception of pain]], in Urinary Bladder (PMID 29129814)
- the compound results in increased sensory perception of pain, in Urinary Bladder (PMID 29129814)
- NNC 55-0396 inhibits the reaction [the compound results in increased sensory perception of pain], in Urinary Bladder (PMID 29129814)
- [N,N,N',N'-tetrakis(2-pyridylmethyl)ethylenediamine co-treated with the compound] results in increased sensory perception of pain, in Urinary Bladder (PMID 29129814)
- polaprezinc inhibits the reaction [the compound results in increased sensory perception of pain], in Urinary Bladder (PMID 29129814)
- zinc chloride inhibits the reaction [the compound results in increased sensory perception of pain], in Urinary Bladder (PMID 29129814)
- Zinc deficiency promotes the reaction [the compound results in increased sensory perception of pain], in Urinary Bladder (PMID 29129814)
- Curcumin inhibits the reaction [the compound results in decreased spermatogenesis], in Epididymis (PMID 34715073)
- the compound results in decreased spermatogenesis, in Epididymis (PMID 34715073, 39079574)
- the compound results in decreased spermatogenesis, in Testis (PMID 36063855)
- geniposide inhibits the reaction [the compound results in decreased spermatogenesis], in Testis (PMID 36063855)
- Gly(14)-Humanin inhibits the reaction [the compound results in decreased spermatogenesis], in Epididymis (PMID 39079574)
- Mots-C peptide, mouse inhibits the reaction [the compound results in decreased spermatogenesis], in Epididymis (PMID 39079574)
- Curcumin inhibits the reaction [the compound results in decreased sperm DNA condensation], in Spermatozoa (PMID 34715073)
- the compound results in decreased sperm DNA condensation, in Spermatozoa (PMID 34715073)
- the compound results in decreased superoxide dismutase activity, in Liver (PMID 29753871)
- the compound results in decreased superoxide dismutase activity, in Heart (PMID 38278497)
- the compound results in decreased superoxide dismutase activity, in Ovary (PMID 39952379)
- Fungal Polysaccharides inhibits the reaction [the compound results in decreased superoxide dismutase activity], in Liver (PMID 29753871)
- levocabastine inhibits the reaction [the compound results in decreased superoxide dismutase activity], in Heart (PMID 38278497)
- TRPM2 protein affects the reaction [the compound results in decreased superoxide dismutase activity], in Ovary (PMID 39952379)
- the compound affects testosterone biosynthetic process, in Serum (PMID 39079574)
- the compound affects testosterone biosynthetic process, in Testis (PMID 39079574)
- [the compound affects testosterone biosynthetic process] which results in decreased abundance of Testosterone, in Serum (PMID 39079574)
- [the compound affects testosterone biosynthetic process] which results in decreased abundance of Testosterone, in Testis (PMID 39079574)
- Mots-C peptide, mouse inhibits the reaction [[the compound affects testosterone biosynthetic process] which results in decreased abundance of Testosterone], in Testis (PMID 39079574)
- the compound promotes the reaction [Carbachol results in increased vasoconstriction], in Urinary Bladder (PMID 39378958)
- fosaprepitant inhibits the reaction [the compound promotes the reaction [Carbachol results in increased vasoconstriction]], in Urinary Bladder (PMID 39378958)

Compound: Cyclophosphamide (MeSH D003520)
